KCNT1 (Homo sapiens): relations recorded in Comparative Toxicogenomics Database

KCNT1 is affected by (+)-catechin [PMID 24763279]; 2-methylcholine [PMID 21179406]; 2-palmitoylglycerol [PMID 37199045]; 4,4'-sulfonyldiphenol [PMID 31601247]; Arsenic [PMID 25304211]; N-methyl-4-phenylpyridinium [PMID 24810058]; Resveratrol [PMID 23557933]; aflatoxin B1 [PMID 30157460]; aristolochic acid A [PMID 33212167]; atrazine [PMID 22378314]; benzo[a]pyrene [PMID 27901495, 30157460]; benzo[e]pyrene [PMID 30157460]; bisphenol A [PMID 31601247]; folic acid [PMID 21867686]; fulvestrant [PMID 31601247]; hydrogen peroxide [PMID 21179406]; methapyrilene [PMID 30157460]; paracetamol [PMID 22230336]; valproic acid [PMID 29154799].